MNXR198587: 3 Methyl 2 oxopentanoate decarboxylase

Reaction: 3-methyl-2-oxopentanoate (MNXM1363844) + H(+) (MNXM1) = CO2 (MNXM13) + 2-methylbutanal (MNXM2604)
Mass and charge balanced.
Compounds:
- 3-methyl-2-oxopentanoate (MNXM1363844; chebi:28654), C6H9O3, charge -1, SMILES CCC(C)C(=O)C(=O)[O-]
- H(+) (MNXM1; mnx:PROTON), H, charge 1, SMILES [H+]
- CO2 (MNXM13; chebi:16526), CO2, charge 0, SMILES O=C=O
- 2-methylbutanal (MNXM2604; chebi:16182), C5H10O, charge 0, SMILES CCC(C)C=O
EC numbers: 4.1.1.72 (branched-chain-2-oxoacid decarboxylase)

The same reaction in each source database:
- BiGG 3MOPDC (3 Methyl 2 oxopentanoate decarboxylase): CO2 CO2 + 2 methylbutyraldehyde C5H10O = (S)-3-Methyl-2-oxopentanoate + H+
